An enzyme

Name of this enzyme: Transferred to 6.2.1.51
EC 2.7.7.94
Class: Transferases > Transferring phosphorus-containing groups > Nucleotidyltransferases

[Comment]
Transferred entry: 4-hydroxyphenylalkanoate adenylyltransferase. Now EC 6.2.1.51, 4-hydroxyphenylalkanoate adenylyltransferase FadD29

[History]
EC 2.7.7.94 created 2016, deleted 2017
